Transport systems of one family in the Transporter Classification Database (Putative transport proteins).

YiaH 10 (5+5?) TMS transmembrane protein (331aas) (The O-acetyltransferase of enterobacterial common antigen (ECA). Exhibits some similarity with TC# 2.A.36.1.7)
  Example: YiaH of E. coli K12 (P37669) [Bacteria]
  Protein: wecH (P37669) - O-acetyltransferase WecH - Escherichia coli (strain K12) - 10 TMS - Cell inner membrane / Multi-pass membrane protein
  PMIDs: 8041620, 9278503, 16738553, 15919996

Phage putative 10 TMS, O157 antigen acylating, O-acetyltransferase, Oac. Acetylation blocks superinfection (Perry et al., 2009).
  Example: O-antigen transferase, Oac, of E. coli O157 phage ΦV10. (Q286Z2) [Virus]
  Protein: Q286Z2 - O-acetyltransferase - escherichia phage phiv10 - 10 TMS - Membrane / Multi-pass membrane protein

The archaeal protein, Msp1344 (10TMSs)
  Example: Hypthetical protein, Msp1344 of Methanosphaera stadtmanae (Q2NEN2) [Archaea]
  Protein: MSP_RS06670 (Q2NEN2) - Conserved hypothetical membrane-spanning protein - methanosphaera stadtmanae (strain dsm 3091) - 10 TMS - Membrane / Multi-pass membrane protein
  PMIDs: 16385054

Putative fucose 4-O acetylase (346aas; 10 putative TMSs)
  Example: Fucose 4-O acetylase of Vibrio cholerae (C2ITH3) [Bacteria]
  Protein: C2ITH3 - Fucose 4-O-acetylase - vibrio cholerae tma 21 - 10 TMS

Acyltransferase 3 of 347 aas and 10 TMSs
  Example: Acyltransferase 3 of Thermoanaerobacterium saccharolyticum [Firmicutes]
  Protein: I3VS99 - Acyltransferase 3 - Thermoanaerobacterium saccharolyticum (strain DSM 8691 / JW/SL-YS485) - 10 TMS

Intercellular adhesion protein C of 387 aas and 11 TMSs
  Example: Adhesion protein C of Leptospira interrogans [Spirochaetes]
  Protein: Q8EY27 - Intercellular adhesion protein C - Leptospira interrogans serogroup Icterohaemorrhagiae serovar Lai (strain 56601) - 11 TMS

Polysaccharide adhesin export protein of 350 aas and 10 TMSs, IcaC. Involved in polysaccharide intercellular adhesin (PIA) export and biofilm formation (Hennig et al. 2007).
  Example: IcaC of Staphylococcus aureus [Firmicutes]
  Substrates: polysaccharide
  Protein: A6QKF8 - Intercellular adhesion protein IcaC - Staphylococcus aureus (strain Newman) - 10 TMS

Uncharacterized protein of 358 aas and 11 putative TMSs.
  Example: UP of Leptospira biflexa [Spirochaetes]
  Protein: B0SI19 - Uncharacterized protein - Leptospira biflexa serovar Patoc (strain Patoc 1 / Ames) - 11 TMS

Uncharacterized protein of 369 aas and 11 TMSs.
  Example: UP of Clostridium cellulovorans [Firmicutes]
  Protein: D9SWN7 - Acyltransferase 3 - Clostridium cellulovorans (strain ATCC 35296 / DSM 3052 / OCM 3 / 743B) - 11 TMS

Acyltransferase 3 of 371 aas and 10 TMSs
  Example: UP of Desulfobulbus propionicus [Proteobacteria]
  Protein: E8RJP5 - Acyltransferase 3 - Desulfobulbus propionicus (strain ATCC 33891 / DSM 2032 / 1pr3) - 10 TMS

Putative acyltransferase of 363 aas and 10 TMSs.
  Example: Acyltransferase of Slackia exigua
  Protein: D0WIR7 - Acyltransferase - Slackia exigua ATCC 700122 - 10 TMS

Uncharacterized protein of 369 aas and 10 TMSs.
  Example: UP of Clostridium sp. CAG:167
  Protein: R5VVL6 - Uncharacterized protein - Clostridium sp. CAG:167 - 10 TMS

Putative O-acyltransferase homologue (Oac7) (702aas; 14 putative TMSs)
  Example: Oac7 of Caenorhabditis elegans (O45283) [Eukaryotes]
  Protein: oac-7 (O45283) - Protein C31A11.7, partially confirmed by transcript evidence - caenorhabditis elegans - 13 TMS - Membrane / Multi-pass membrane protein
  PMIDs: 9851916

Transmembrane acyl transferase of 687 aas and 13 putative TMSs, one at the N-terminus and 12 more together after a hydrophilic domain of about 170 aas, NDG-4. When the gene is mutated or deleted, the life span of C. elegans increases up to 5-fold (Brejning et al. 2014).
  Example: NDG-4 of Caenorhabditis elegans [Animals]
  Protein: ndg-4 (G5EF61) - Protein NDG-4, isoform a - Caenorhabditis elegans - 11 TMS

Acyl transferase of 822 aas and 14 putative TMSs. Has an N-terminal TMS followed bya hydrophilic domain of about 270 aas which may include TMSs, followed by about 13 TMSs. Plays a role in the uptake of a range of molecules including lipids and xenobiotic compounds from the intestine to surrounding tissues. Mediates transport of lipids from the intestine to the reproductive tract. Required for efficient yolk transport into oocytes. Vital for embryonic development (Brejning et al. 2014). Mutants in the nrf-6 gene have extended lifespans and increased stress resistance (Brejning et al. 2014).
  Example: NRF6 of Caenorhabditis elegans [Animals]
  Substrates: lipid
  Protein: nrf-6 (Q09225) - Nose resistant to fluoxetine protein 6 - Caenorhabditis elegans - 14 TMS - Membrane / Multi-pass membrane protein

Putative isovaleryltransferase, MppN of 456aas and 10 putative TMSs.
  Example: MppN of Streptomyces hygroscopicus (Q643C2) [Bacteria]
  Protein: Q643C2 - Isovaleryltransferase MppN - streptomyces hygroscopicus - 10 TMS - Membrane / Multi-pass membrane protein
  PMIDs: 16723579

Putative O-acetyltransferase, OatA
  Example: OatA of Erwinia amylovora (YP_003531188) [Bacteria]
  Protein: D4I357 - O-acetyltransferase oatA - erwinia amylovora cfbp1430 - 9 TMS - Cell membrane / Multi-pass membrane protein

Acyltransferase of 437 aas and 12 TMSs.
  Example: AT of Nocardia inohanensis
  Protein: WP_084523618.1 - acyltransferase - Nocardia inohanensis - 11 TMS

Membrane protein with acyltransferase 3 domain
  Example: Acyltransferase of Staphylococcus carnosus [Firmicutes]
  Protein: B9DIS8 - Putative membrane protein with acyltransferase 3 family domain - Staphylococcus carnosus (strain TM300) - 11 TMS

Uncharacterized putative acyl transferase of 389 aas and 10 TMSs
  Example: UP of Lentisphaera araneosa
  Protein: A6DP23 - Putative acyltransferase - Lentisphaera araneosa HTCC2155 - 10 TMS

Acyltransferase of 329 aas and 10 TMSs.
  Example: Acyltransferase of Erwinia sp. Ejp617
  Protein: WP_014544578 - WP_014544578.1 acyltransferase - Erwinia sp. Ejp617 - 10 TMS

Acyltransferase family protein of 648 aas and 11 or 12 TMSs.
  Example: Bacteria Pseudomonadota Acyltransferase of Rhizorhabdus dicambivorans
  Substrates: acyl-CoA
  Protein: WP_083216016.1 - acyltransferase family protein - Rhizorhabdus dicambivorans - 11 TMS

1-Acyl-sn-glycerol-3-phosphate acyltransferase gamma, AGPAT3, or Lysophosphatidic acid acyltransferase gamma, of 261 aas and 0 - 2 N-terminal TMSs (Leung 2001).
  Example: Bacteria Pseudomonadota AGPAT3 of Salmonella enterica subsp. enterica serovar Paratyphi A
  Protein: 6SE1_A - A Chain A, Putative lipopolysaccharide modification acyltransferase - Salmonella enterica subsp. enterica serovar Paratyphi A str. ATCC 9150

The GumF protein of 364 aas and 10 TMSs (Bianco et al. 2014).
  Example: GumF of Xanthomonas campestris [Proteobacteria]
  Protein: B0RRI1 - GumF protein - Xanthomonas campestris pv. campestris (strain B100) - 10 TMS

GumG of 356 aas and 9 or 10 TMSs (Bianco et al. 2014).
  Example: GumG of Xanthomonas campestris [Proteobacteria]
  Protein: BoRRI2 - Xanthomonas campestris

Uncharacterized protein of 333 aas and 9 TMSs.
  Example: UP of Lactobacillus rhamnosus
  Protein: C7TET2 - Uncharacterized protein - Lactobacillus rhamnosus (strain ATCC 53103 / GG) - 9 TMS

The succinyl transferase, MdoC, OpgC or YmdD (formerly DUF418), is of 385 aas and 10 TMSs. Osmoregulated periplasmic glucans (OPGs) of E. coli are anionic oligosaccharides that accumulate in the periplasmic space in response to low osmolarity of the medium. Their anionic character is provided by the substitution of the glucosidic backbone by phosphoglycerol originating from membrane phospholipids and by succinyl residues from an unknown origin. The mdoC gene is within the mdoGH operon necessary for the synthesis of the OPG backbone (Lacroix et al. 1999). The same is true for Rhodobacter spheroides in which in correspondng operon is the opgGIHC operon (Cogez et al. 2002).
  Example: MdoC of E. coli
  Protein: mdoC (P75920) - Glucans biosynthesis protein C - Escherichia coli (strain K12) - 10 TMS - Cell membrane / Multi-pass membrane protein

Acyltransferase of 239 aas and 6 TMSs.
  Example: Acyltransferase of Leptospira interrogans
  Protein: ASV06476.1 - acyltransferase - Leptospira interrogans serovar Canicola - 6 TMS

MdoC homologue of 366 aas and 10 TMSs.
  Example: MdoC of Clostridium uliginosum
  Protein: SFC19928.1 - Acyltransferase family protein - Clostridium uliginosum - 10 TMS

OpgC homologue of 351 aas and 10 TMSs in a 3 + 4 + 3 arrangment.
  Example: OpgC homolgue of Haemophilus haemolyticus
  Protein: WP_065246411.1 - hypothetical protein - Haemophilus haemolyticus - 10 TMS

Uncharacterized acyl transferase of 366 aas and 10 TMSs
  Example: UP of Zobellia galactanivorans
  Protein: WP_013995660.1 - acyltransferase - Zobellia galactanivorans - 10 TMS

Uncharacterized acyl transferase of 336 aas and 10 TMSs.
  Example: UP of Staphylococcus aureus
  Protein: WP_031867449.1 - acyltransferase - Staphylococcus aureus - 10 TMS

Uncharacterized acyltransferase of 409 aas ahd 10 TMSs
  Example: UP of Nocardia flavorosea
  Protein: WP_084492529.1 - acyltransferase - Nocardia flavorosea - 10 TMS

Succinyl transferase, OpgC or MdoC (formerly DUF418) of 399 aas and 10 TMSs. It succinylates the osmotically-induced periplasmic oligoglucan (OPG) and is encoded by a gene downstream of the OPG-encoding genes, (opgGIH) (Cogez et al. 2002).
  Example: ObgC of Rhodobacter sphaeroides
  Protein: DQL45_RS09100 (Q3J1N1) - OpgC protein - Rhodobacter sphaeroides (strain ATCC 17023 / 2.4.1 / NCIB 8253 / DSM 158) - 10 TMS

OpgC homologue of 397 aas and 10 TMSs in a 3 + 4 + 3 arrangement.
  Example: OpgC of Aureimonas altamirensis
  Protein: WP_052194908.1 - hypothetical protein - Aureimonas altamirensis - 10 TMS

OpgC homologue of 353 aas and 10 TMSs in a 3 + 4 + 3 arrangement.
  Example: OpgC homolgue of Candidatus Saccharibacteria bacterium
  Protein: OGL24191.1 - hypothetical protein A2791_04835 - Candidatus Saccharibacteria bacterium RIFCSPHIGHO2_01_FULL_46_30 - 10 TMS

OpgC of 397 aas and 10 TMSs in a 3 + 4 + 3 arrangement.
  Example: OpgC of Klebsiella pneumoniae
  Protein: WP_047666436.1 - OpgC protein - Klebsiella pneumoniae - 10 TMS

OpgC homologue of 388 aas and 9 TMSs in a 2 + 4 + 3 arrangement. The N-terminal TMS may be missing because of an incorrect initiation codon assignment.
  Example: OpgC of Gordonia phthalatica
  Protein: WP_082399887.1 - hypothetical protein - Gordonia phthalatica - 9 TMS

Together, these records describe The Acyltransferase-3/Putative Acetyl-CoA Transporter (ATAT) Family (TC 9.B.97).